Automatic matches of the figure's words to Homo sapiens gene names (unchecked): EGFR, EPHA2, OCLN, JUP, AK1, RAN, REN

Caption: Regulatory networks sensitive to tyrosine kinase inhibitors in H3255 and MKN45 cells revealed by PhosphpScan-SILAC study. (A) Core signaling molecules inhibited by both gefitinib in H3255 cells and Su11274 in MKN45 cells. The proteins indicated show at least one phosphotyrosine site reduced >2.5-fold at 3 h of drug treatment. Signaling pathway connections are from PhosphoSite (), with additional protein–protein interactions extracted from PROTEOME. (B) RTK networks revealed by PhosphoScan-SILAC in MKN45 cells (Left). Receptor tyrosine kinase activation loop tyrosine sites inhibited by Su11274 in MKN45 cells (Right). (C) RTK networks revealed by PhosphoScan-SILAC in H3255 cells. In B and C, WB indicates the sites identified by Western blot analysis. All other sites are from PhosphoScan-SILAC study. Solid arrow, known interaction; dashed arrow, predicted interaction.
Paper: Signaling networks assembled by oncogenic EGFR and c-Met. Ailan Guo, et al. Proc Natl Acad Sci U S A. 2008 Jan 15;105(2):692-697. PMC2206598, F4
Pathway figure: Regulatory networks sensitive to tyrosine kinase inhibitors in H3255 and MKN45 cells revealed by PhosphpScan-SILAC study
